fipronil
Ixodes scapularis, Comparative Toxicogenomics Database, MeSH C082360

Effects on cell and tissue processes:
- fipronil inhibits the reaction [[Excitatory Amino Acid Agonists results in increased positive regulation of anion channel activity] which results in increased extracellularly glutamate-gated chloride channel activity], in Oocytes (PMID 29957333)
- fipronil inhibits the reaction [Excitatory Amino Acid Agonists results in increased positive regulation of anion channel activity], in Oocytes (PMID 29957333)
